Pathway: terpenoid biosynthesis
Organism: Siraitia grosvenorii (Monk's fruit) (Momordica grosvenorii)

Class: Secondary metabolite biosynthesis

Member: Cucurbitadienol synthase, gene CBQ, UniProt K7NBZ9, EC 5.4.99.33, 5.4.99.-
  (S)-2,3-epoxysqualene => cucurbitadienol [RHEA:30999] PMID:25759326, PMID:27821754, PMID:29192442
  (3S,22S)-2,3:22,23-diepoxysqualene => (24S)-24,25-epoxycucurbitadienol [RHEA:81851] PMID:27821754
  Evidence for the pathway: experimental (PMID:27821754)
Member: Cucurbitadienol 11-hydroxylase, gene CYP87D18, UniProt K7NBR2, EC 1.14.14.71, 1.14.14.-
  cucurbitadienol + 2 reduced [NADPH--hemoprotein reductase] + 2 O2 => 11-oxocucurbitadienol + 2 oxidized [NADPH--hemoprotein reductase] + 3 H2O + 2 H(+) [RHEA:55508] PMID:26903528
  cucurbitadienol + reduced [NADPH--hemoprotein reductase] + O2 => 11-hydroxycucurbitadienol + oxidized [NADPH--hemoprotein reductase] + H2O + H(+) [RHEA:55512] PMID:26903528, PMID:27821754
  11-hydroxycucurbitadienol + reduced [NADPH--hemoprotein reductase] + O2 => 11-oxocucurbitadienol + oxidized [NADPH--hemoprotein reductase] + 2 H2O + H(+) [RHEA:55516] PMID:26903528
  (24R)-24,25-dihydroxycucurbitadienol + reduced [NADPH--hemoprotein reductase] + O2 => mogrol + oxidized [NADPH--hemoprotein reductase] + H2O + H(+) [RHEA:81859] PMID:26903528
  Cofactors: heme
  Location: Membrane; Single-pass membrane protein
  Function: Hydroxylase involved in the biosynthesis of cucurbitacin and mogroside tetracyclic triterpene natural products (e.g. siamenoside I and mogrosides IV, V and VI) (PubMed:26903528, PubMed:27821754). Cucurbitacins have cytotoxic properties and exhibit deterrent taste as a defense barrier against herbivores (PubMed:26903528, PubMed:27821754). Mogrosides are nonsugar highly oxygenated compounds used as high-intensity zero-calorie sweeteners; they also possess pharmacological properties such as regulating immunity, lowering blood sugar and lipid levels, protecting the liver, and acting as antioxidants and antitumor agents (PubMed:26903528, PubMed:27821754). Catalyzes the oxidation of cucurbitadienol at the C-11 position to produce 11-oxocucurbitadienol, a possible biosynthetic intermediate from cucurbitadienol to mogrol (PubMed:26903528, PubMed:27821754). Also mediates the conversion of 24,25-dihydroxycucurbitadienol to mogrol (PubMed:27821754).
  Evidence for the pathway: experimental (PMID:27821754)
Member: Epoxide hydrolase 1, gene EPH1, UniProt P0DO68, EC 3.3.2.10, 3.3.2.-
  an epoxide + H2O => an ethanediol [RHEA:19037] PMID:27821754
  (24S)-24,25-epoxycucurbitadienol + H2O => (24R)-24,25-dihydroxycucurbitadienol [RHEA:81855] PMID:27821754
  Evidence for the pathway: experimental (PMID:27821754)
Member: Epoxide hydrolase 2, gene EPH2, UniProt P0DO69, EC 3.3.2.10, 3.3.2.-
  an epoxide + H2O => an ethanediol [RHEA:19037] PMID:27821754
  (24S)-24,25-epoxycucurbitadienol + H2O => (24R)-24,25-dihydroxycucurbitadienol [RHEA:81855] PMID:27821754
  Function: Epoxide hydrolase involved in the biosynthesis of cucurbitacin and mogroside tetracyclic triterpene natural products (e.g. siamenoside I and mogrosides IV, V and VI) (PubMed:27821754). Cucurbitacins have cytotoxic properties and exhibit deterrent taste as a defense barrier against herbivores (PubMed:27821754). Mogrosides are nonsugar highly oxygenated compounds used as high-intensity zero-calorie sweeteners; they also possess pharmacological properties such as regulating immunity, lowering blood sugar and lipid levels, protecting the liver, and acting as antioxidants and antitumor agents (PubMed:27821754). Catalyzes the hydrolysis of aromatic epoxide-containing substrates, such as the conversion of 24,25-epoxycucurbitadienol to 24,25-dihydroxycucurbitadienol (PubMed:27821754).
  Evidence for the pathway: experimental (PMID:27821754)
Member: Epoxide hydrolase 3, gene EPH3, UniProt P0DO70, EC 3.3.2.10, 3.3.2.-
  an epoxide + H2O => an ethanediol [RHEA:19037] PMID:27821754
  (24S)-24,25-epoxycucurbitadienol + H2O => (24R)-24,25-dihydroxycucurbitadienol [RHEA:81855] PMID:27821754
  Function: Epoxide hydrolase involved in the biosynthesis of cucurbitacin and mogroside tetracyclic triterpene natural products (e.g. siamenoside I and mogrosides IV, V and VI) (PubMed:27821754). Cucurbitacins have cytotoxic properties and exhibit deterrent taste as a defense barrier against herbivores (PubMed:27821754). Mogrosides are nonsugar highly oxygenated compounds used as high-intensity zero-calorie sweeteners; they also possess pharmacological properties such as regulating immunity, lowering blood sugar and lipid levels, protecting the liver, and acting as antioxidants and antitumor agents (PubMed:27821754). Catalyzes the hydrolysis of aromatic epoxide-containing substrates, such as the conversion of 24,25-epoxycucurbitadienol to 24,25-dihydroxycucurbitadienol (PubMed:27821754).
  Evidence for the pathway: experimental (PMID:27821754)
Member: Mogroside I-A1 synthase, gene UGT720-269-1, UniProt P0DO66, EC 2.4.1.-
  mogrol + UDP-alpha-D-glucose => mogroside I-A1 + UDP + H(+) [RHEA:80179] PMID:27821754
  mogroside I-A1 + UDP-alpha-D-glucose => mogroside IIE + UDP + H(+) [RHEA:80183] PMID:27821754
  mogroside IE + UDP-alpha-D-glucose => mogroside IIE + UDP + H(+) [RHEA:81887] PMID:27821754
  mogroside II-A1 + UDP-alpha-D-glucose => mogroside IIIX + UDP + H(+) [RHEA:81895] PMID:27821754
  mogroside II-A + UDP-alpha-D-glucose => mogroside IIIE + UDP + H(+) [RHEA:81899] PMID:27821754
  mogroside IIE + UDP-alpha-D-glucose => mogroside III-C3(1->6) + UDP + H(+) [RHEA:81915] PMID:27821754
  mogroside IIIE + UDP-alpha-D-glucose => isomogroside IV + UDP + H(+) [RHEA:81919] PMID:27821754
  mogroside IIIE + UDP-alpha-D-glucose => mogroside IV + UDP + H(+) [RHEA:81923] PMID:27821754
  mogroside IIIX + UDP-alpha-D-glucose => mogroside IVA + UDP + H(+) [RHEA:81863] PMID:27821754
  siamenoside I + UDP-alpha-D-glucose => isomogroside V + UDP + H(+) [RHEA:81939] PMID:27821754
  Evidence for the pathway: experimental (PMID:27821754)
Member: Mogroside I-E synthase, gene UGT720-269-4, UniProt P0DO73, EC 2.4.1.350, 2.4.1.-
  mogrol + UDP-alpha-D-glucose => mogroside IE + UDP + H(+) [RHEA:52044] PMID:27821754
  mogroside I-A1 + UDP-alpha-D-glucose => mogroside IIE + UDP + H(+) [RHEA:80183] PMID:27821754
  mogroside II-A1 + UDP-alpha-D-glucose => mogroside IIIX + UDP + H(+) [RHEA:81895] PMID:27821754
  mogroside II-A + UDP-alpha-D-glucose => mogroside IIIE + UDP + H(+) [RHEA:81899] PMID:27821754
  Evidence for the pathway: experimental (PMID:27821754)
Member: Mogroside I-E synthase, gene UGT74-345-2, UniProt P0DO74, EC 2.4.1.350, 2.4.1.-
  mogrol + UDP-alpha-D-glucose => mogroside IE + UDP + H(+) [RHEA:52044] PMID:27821754
  mogroside I-A1 + UDP-alpha-D-glucose => mogroside IIE + UDP + H(+) [RHEA:80183] PMID:27821754
  mogroside II-A1 + UDP-alpha-D-glucose => mogroside IIIX + UDP + H(+) [RHEA:81895] PMID:27821754
  mogroside II-A + UDP-alpha-D-glucose => mogroside IIIE + UDP + H(+) [RHEA:81899] PMID:27821754
  mogroside III-A1 + UDP-alpha-D-glucose => siamenoside I + UDP + H(+) [RHEA:81903] PMID:27821754
  Function: UDP-glycosyltransferase involved in the biosynthesis of cucurbitacin and mogroside tetracyclic triterpene natural products (e.g. siamenoside I and mogrosides IV, V and VI) (PubMed:27821754). Cucurbitacins have cytotoxic properties and exhibit deterrent taste as a defense barrier against herbivores (PubMed:27821754). Mogrosides are nonsugar highly oxygenated compounds used as high-intensity zero-calorie sweeteners; they also possess pharmacological properties such as regulating immunity, lowering blood sugar and lipid levels, protecting the liver, and acting as antioxidants and antitumor agents (PubMed:27821754). Catalyzes the C3 primary glucosylation of mogrol, mogroside I-A1, mogroside II-A1, mogroside II-A and mogroside III-A1 (PubMed:27821754).
  Evidence for the pathway: experimental (PMID:27821754)
Member: Mogroside I-E synthase, gene UGT74AC1, UniProt K7NBW3, EC 2.4.1.350
  mogrol + UDP-alpha-D-glucose => mogroside IE + UDP + H(+) [RHEA:52044] PMID:25759326, PMID:36248741
  Regulation: Activity is increased by Mg(2+).
  Function: UDP-glycosyltransferase involved in the biosynthesis of cucurbitacin and mogroside tetracyclic triterpene natural products (e.g. siamenoside I and mogrosides IV, V and VI) (PubMed:25759326, Ref.5). Cucurbitacins have cytotoxic properties and exhibit deterrent taste as a defense barrier against herbivores (PubMed:25759326, Ref.5). Mogrosides are nonsugar highly oxygenated compounds used as high-intensity zero-calorie sweeteners; they also possess pharmacological properties such as regulating immunity, lowering blood sugar and lipid levels, protecting the liver, and acting as antioxidants and antitumor agents (PubMed:25759326, Ref.5). Catalyzes the transfer of a glucose moiety to the C-3 hydroxyl of mogrol to form mogroside I-E (PubMed:25759326, Ref.5). Besides mogrol, UGT74AC1 also shows activity in vitro with quercetin and naringenin as substrate (PubMed:25759326).
  Evidence for the pathway: experimental (PMID:25759326)
Member: Mogroside I-E synthase, gene UGT75-281-2, UniProt P0DO75, EC 2.4.1.350, 2.4.1.-
  mogrol + UDP-alpha-D-glucose => mogroside IE + UDP + H(+) [RHEA:52044] PMID:27821754
  mogroside I-A1 + UDP-alpha-D-glucose => mogroside IIE + UDP + H(+) [RHEA:80183] PMID:27821754
  mogroside II-A1 + UDP-alpha-D-glucose => mogroside IIIX + UDP + H(+) [RHEA:81895] PMID:27821754
  mogroside II-A + UDP-alpha-D-glucose => mogroside IIIE + UDP + H(+) [RHEA:81899] PMID:27821754
  Evidence for the pathway: experimental (PMID:27821754)
Member: Mogroside IIIx synthase, gene UGT94-289-1, UniProt P0DO71, EC 2.4.1.-
  mogroside IIE + UDP-alpha-D-glucose => mogroside IIIX + UDP + H(+) [RHEA:80187] PMID:27821754
  mogroside IIIE + UDP-alpha-D-glucose => mogroside IV + UDP + H(+) [RHEA:81923] PMID:27821754
  mogroside IIIE + UDP-alpha-D-glucose => siamenoside I + UDP + H(+) [RHEA:81927] PMID:27821754
  mogroside IV + UDP-alpha-D-glucose => mogroside V + UDP + H(+) [RHEA:81935] PMID:27821754
  Evidence for the pathway: experimental (PMID:27821754)
Member: Mogroside IIIx synthase, gene UGT94-289-2, UniProt P0DO72, EC 2.4.1.-
  mogroside IIE + UDP-alpha-D-glucose => mogroside IIIX + UDP + H(+) [RHEA:80187] PMID:27821754
  mogroside IIIE + UDP-alpha-D-glucose => siamenoside I + UDP + H(+) [RHEA:81927] PMID:27821754
  Function: UDP-glycosyltransferase involved in the biosynthesis of cucurbitacin and mogroside tetracyclic triterpene natural products (e.g. siamenoside I and mogrosides IV, V and VI) (PubMed:27821754). Cucurbitacins have cytotoxic properties and exhibit deterrent taste as a defense barrier against herbivores (PubMed:27821754). Mogrosides are nonsugar highly oxygenated compounds used as high-intensity zero-calorie sweeteners; they also possess pharmacological properties such as regulating immunity, lowering blood sugar and lipid levels, protecting the liver, and acting as antioxidants and antitumor agents (PubMed:27821754). Catalyzes the branched glucosylations of mogroside II-E and mogroside III (PubMed:27821754).
  Evidence for the pathway: experimental (PMID:27821754)
Member: Mogroside IIIx synthase, gene UGT94-289-3, UniProt P0DO67, EC 2.4.1.-
  mogroside IIE + UDP-alpha-D-glucose => mogroside IIIX + UDP + H(+) [RHEA:80187] PMID:27821754, PMID:36248741, PMID:37375251
  mogroside IIIE + UDP-alpha-D-glucose => mogroside IV + UDP + H(+) [RHEA:81923] PMID:27821754, PMID:37375251
  mogroside IIIE + UDP-alpha-D-glucose => siamenoside I + UDP + H(+) [RHEA:81927] PMID:27821754, PMID:37375251
  mogroside IIIX + UDP-alpha-D-glucose => mogroside IVA + UDP + H(+) [RHEA:81863] PMID:27821754, PMID:36248741, PMID:37375251
  mogroside IIIX + UDP-alpha-D-glucose => siamenoside I + UDP + H(+) [RHEA:81931] PMID:27821754, PMID:37375251
  mogroside IV + UDP-alpha-D-glucose => mogroside V + UDP + H(+) [RHEA:81935] PMID:27821754, PMID:36248741, PMID:37375251
  siamenoside I + UDP-alpha-D-glucose => mogroside V + UDP + H(+) [RHEA:81879] PMID:27821754, PMID:36248741, PMID:37375251
  mogroside V + UDP-alpha-D-glucose => mogroside VI + UDP + H(+) [RHEA:81943] PMID:37375251
  Regulation: [Isoform 2]: Activity is increased by Mg(2+).
  Evidence for the pathway: experimental (PMID:27821754)
